Pathway or functional system: Lipid A biosynthesis
Species: Bacteria and Archaea
Database: COG database 2024

Orthologous groups:
- LpxB: Lipid A disaccharide synthetase (COG0763; category cell wall/membrane/envelope biogenesis; PDB 5W8N)
- LpxC: UDP-3-O-acyl-N-acetylglucosamine deacetylase (COG0774; category cell wall/membrane/envelope biogenesis; PDB 1P42)
- LpxA: Acyl-[acyl carrier protein]--UDP-N-acetylglucosamine O-acyltransferase (COG1043; category cell wall/membrane/envelope biogenesis; PDB 1J2Z)
- LpxD: UDP-3-O-[3-hydroxymyristoyl] glucosamine N-acyltransferase (COG1044; category cell wall/membrane/envelope biogenesis; PDB 6P83)
- KdsB: CMP-2-keto-3-deoxyoctulosonic acid synthetase (COG1212; category cell wall/membrane/envelope biogenesis; PDB 1VH1)
- KdtA: 3-deoxy-D-manno-octulosonic-acid transferase (COG1519; category cell wall/membrane/envelope biogenesis; PDB 2XCI)
- LpxP: Palmitoleoyl-ACP: Kdo2-lipid-IV acyltransferase (lipid A biosynthesis) (COG1560; category lipid transport and metabolism; PMID 11830595; PDB 5F2T)
- LpxK: Tetraacyldisaccharide-1-P 4'-kinase (Lipid A 4'-kinase) (COG1663; category cell wall/membrane/envelope biogenesis; PDB 4EHW)
- KdsA: 3-deoxy-D-manno-octulosonic acid (KDO) 8-phosphate synthase (COG2877; category cell wall/membrane/envelope biogenesis; PDB 1G7U)
